GUCY1A2 (Homo sapiens): relations recorded in HumanCyc
Pathway Commons derived these pairs by rule from the database's reactions. Any PMIDs belong to those reactions, and may not test the pair.

GUCY1A2 catalyses a step that follows the step catalysed by NME1 [PMID 1352257, 7601467, 7761400, 7777544, 7954658, 8838319 and 9 more]; NME2 [PMID 1352257, 7601467, 7761400, 7777544, 7954658, 8838319 and 9 more]; NME2P1; NME3 [PMID 1352257, 7601467, 7761400, 7777544, 7954658, 8838319 and 8 more]; NME4 [PMID 9098850]; NME5; NME6 [PMID 1352257, 7601467, 7761400, 7777544, 7954658, 8838319 and 8 more]; NME7.
GUCY1A2 catalyses a step that precedes the step catalysed by PDE10A [PMID 1352257, 1356371, 7601467, 7761400, 7777544, 7954658 and 31 more]; PDE11A [PMID 1352257, 1356371, 7601467, 7761400, 7777544, 7954658 and 31 more]; PDE6A [PMID 1352257, 1356371, 1720239, 1722240, 2155175, 2161380 and 43 more]; PDE6C [PMID 1352257, 7601467, 7761400, 7777544, 7954658, 8786098 and 24 more]; PDE9A [PMID 1356371, 7777544, 7983048, 8557689, 9119368, 10037746 and 2 more].
GUCY1A2 controls consumption of GTP(4-) [PMID 1352257, 1356371, 7601467, 7761400, 7777544, 7954658 and 13 more].
GUCY1A2 controls production of 3',5'-cyclic GMP(1-) [PMID 1352257, 7601467, 7761400, 7777544, 7954658, 8838319 and 8 more].